Organism: Arabidopsis thaliana
Source: AraCyc PMN 17

Reaction steps:
1. choline + ATP => H+ + phosphocholine + ADP (EC 2.7.1.32)
   enzyme: choline kinase, encoded by AT4G09760, AT1G71697, AT1G74320
2. H+ + phosphocholine + CTP => CDP-choline + pyrophosphate (EC 2.7.7.15)
   enzyme: choline-phosphate cytidylyltransferase, encoded by AT4G15130, AT2G32260; evidence: PMID 19667100. Note: In cold-hardy plants, low temperature induces the expansion of cellular membranes which requires phospholipid biosynthesis including phosphatidylcholine (PC). CTP:phosphorylcholine cytidylyltransferase (CCT) is a key enzyme in PC biosynthesis. It was shown in Arabidopsis that CCT activity increased at low temperatures. The Arabidopsis genome has two CCT genes, CCT1 (At2G32260) and CCT2 (At4G15130). Either of the CCT genes was sufficient for the increased PC biosynthesis at low temperature, however by isogene-specific mechanisms: CCT2 gene expression was enhanced; whereas the membrane bound CCT1 protein activity was post-translationally regulated.
3. a 1,2-diacyl-sn-glycerol + CDP-choline <=> a phosphatidylcholine + CMP + H+ (EC 2.7.8.2)
   enzyme: CDP-choline:1,2-diacylglycerol cholinephosphotransferase, encoded by ATAAPT2 (AT3G25585); inhibited by Ca2+, CMP (allosteric)
   enzyme: CDP-choline:1,2-diacylglycerol cholinephosphotransferase, encoded by AT1G13560; inhibited by CMP (allosteric), Ca2+

Genes (7): AT4G09760, CK1, AT1G74320, CCT2, CCT1, AAPT2, AAPT1

Pathway name: phosphatidylcholine biosynthesis I

Identifier: PWY3O-450
Pathway class: Phosphatidylcholine Biosynthesis
Part of: superpathway of phosphatidylcholine biosynthesis; superpathway of phospholipid biosynthesis II (plants)
References: PMID 15147879, 13366993, 18204095, 8934624, 2925673

Summary:
Supporting evidence for this pathway in Arabidopsis thaliana col: This pathway is on the list of Ubiquitous Plant Pathways (UPP) that was generated for the COMET project, which includes pathways that are thought to be present in all or most land plants. All UPP pathways are automatically imported into databases regardless of Pathologic predictions. Summary from MetaCyc: General Background A phosphatidylcholine is a phosphoglyceride composed of a glycerol backbone esterified to phosphocholine and two fatty acids. Phosphatidylcholine is a major component of eukaryotic cell membranes, in which it accounts for 40-60% of total phospholipids. It is also found in an estimated 10–15% of bacterial taxa, and especially in bacterial symbionts and pathogens of eukaryotes. Phosphatidylcholine is often referred to by the name lecithin, obtained from ancient Greek for egg yolk (lekithos), from which it was originally isolated. There are two variations of the molecular structure, since either an end carbon or a middle carbon of the glycerol can be attached to the phosphocholine. The phosphatidylcholine biosynthetic pathways vary among different organisms, and many variants have been described (see Phosphatidylcholine Biosynthesis). At least four alternative routes have been reported from plants, and additional routes were reported from animals, yeast and bacteria. About This Pathway This variant is the predominant mechanism by which mammalian cells synthesize phosphatidylcholine. The pathway was first described by Eugene Kennedy in 1956, and is known, together with the parallel phosphatidylethanolamine biosynthesis pathway, as the Kennedy Pathway [PMID 13366993]. The pathway depends on choline kinase and on the availability of choline. Animals obtain choline, an essential nutrient, primarily from the diet. They can also produce choline by conversion of phosphatidylethanolamine to phosphatidylcholine followed by catabolism of phosphatidylcholine to choline (see pathway phospholipases) (reviewed in [PMID 18204095]). The yeast Saccharomyces cerevisiae also utilizes the pathway shown here, although the methylation pathway shown in phosphatidylcholine biosynthesis V is its primary pathway. When yeast use the pathway shown here, they obtain choline either by active transport of exogenous choline or by turnover of phosphatidylcholine (reviewed in [PMID 16246068, 17010666]). It is generally accepted that plants produce phosphatidylcholine via a mixed CDP-choline and methylation pathway (see pathway superpathway of phosphatidylcholine biosynthesis) [PMID 15147879]. Choline kinase activity has been reported from a number of plants such as Arabidopsis [PMID 15147879], soybean [PMID 8934624] and castor bean [PMID 2925673]. In Arabidopsis, this pathway is significant when the plants are under salt stress [PMID 2925673]. In addition, this pathway has been identified in the bacterium Treponema denticola, in which phosphatidylcholine makes up to 30% of the total membrane phospholipids [PMID 4436256, 14756787].
